C1x-C8x:*-*:C8y+O2x-C8y+O2x; C8y-C8x:O2x-*:C8x+C8y-C8x+C8y; C8y-C8y:*-*:C8y+C8y+O2x-C8y+C8y+O5x; O2x-O5x:C8y-*:C8y-C8y
KEGG reaction class RC03120 (atom-type changes at the reaction centre, the different atoms and the matched atoms)

Substrate-product pairs
Anhydroglycinol / Daidzein

Reactions
Daidzein <=> Anhydroglycinol (R07725)

Pathways
Isoflavonoid biosynthesis (rn00943)
Biosynthesis of secondary metabolites (rn01110)
